A compound

Properties:
Formula: C25H34O9
Exact mass: 478.2203
Mol weight: 478.53

Classification:
Phytochemical compounds > Terpenoids > Triterpenoids (C30) > Dammarenes

The compound described above: Simalikilactone D
KEGG compound C08783

Cross-references:
CAS: 35321-80-3
PubChem: 10976
KNApSAcK: C00003731
NIKKAJI: J1.550.051D
